Relations between molecules in a Homo sapiens pathway from Biofactoid.
These relations were computed from reaction records, so a cited paper may support only one of the underlying steps.

- IKBKB changes the state of NFKB1 [PMID 7739562, 7878466, 8601309, 9135156, 9150141, 9252186 and 41 more].
- IKBKB controls phosphorylation of NFKB1 [PMID 7739562, 7878466, 9150141, 9660950, 10469655, 10521409 and 11 more].
- TNFRSF12A controls phosphorylation of IKBKB.
- AR controls expression of TNFRSF12A.

Genes (4): AR, IKBKB, NFKB1, TNFRSF12A

Pathway: AR-regulated TWEAK-FN14 pathway promotes prostate cancer bone metastasis.